RGS3 (regulator of G-protein signaling 3)
Signalling relations curated in SPIKE. Organism: Homo sapiens.

- Interacts with: EFNB1 (IP) [PMID 16189514]; GNA11 (IP) [PMID 16189514]; YWHAE (IP) [PMID 16189514]; YWHAB [PMID 10862767]